# References for The Channel-forming δ-Endotoxin Insecticidal Crystal Protein (ICP) Family (TC 1.C.2)

Akiba, T. and S. Okumura. (2016). Parasporins 1 and 2: their structure and activity. J Invertebr Pathol. [Epub: Ahead of Print]
Andreev, I.M., N.V. Bulushova, I.A. Zalunin, and G.G. Chestukhina. (2009). Effect of entomocidal proteins from Bacillus thuringiensis on ion permeability of apical membranes of Tenebrio molitor larvae gut epithelium. Biochemistry (Mosc) 74: 1096-1103.
Aronson, A.I. (1993). The two faces of Bacillus thuringiensis: insecticidal proteins and post-exponential survival. Mol. Microbiol. 7:489-496.
Atsumi, S., K. Miyamoto, K. Yamamoto, J. Narukawa, S. Kawai, H. Sezutsu, I. Kobayashi, K. Uchino, T. Tamura, K. Mita, K. Kadono-Okuda, S. Wada, K. Kanda, M.R. Goldsmith, and H. Noda. (2012). Single amino acid mutation in an ATP-binding cassette transporter gene causes resistance to Bt toxin Cry1Ab in the silkworm, Bombyx mori. Proc. Natl. Acad. Sci. USA 109: E1591-1598.
Bravo, A. (1997). Phylogenetic relationships of Bacillus thuringiensis δ-endotoxin family proteins and their functional domains. J. Bacteriol. 179: 2793-2801.
Cai, Y., B. Hou, J.A. Fabrick, Y. Yang, and Y. Wu. (2024). The role of aquaporins in osmotic cell lysis induced by Bacillus thuringiensis Cry1Ac toxin in Helicoverpa armigera. Pestic Biochem Physiol 204: 106068.
Canton, P.E., A. Cancino-Rodezno, S.S. Gill, M. Soberón, and A. Bravo. (2015). Transcriptional cellular responses in midgut tissue of Aedes aegypti larvae following intoxication with Cry11Aa toxin from Bacillus thuringiensis. BMC Genomics 16: 1042.
Chen, L., J. Wei, C. Liu, W. Zhang, B. Wang, L. Niu, and G. Liang. (2018). Specific Binding Protein ABCC1 Is Associated With Cry2Ab Toxicity in. Front Physiol 9: 745.
Crickmore, N., D.R. Zeigler, J. Feitelson, E. Schnepf, J. Van Rie, D. Lereclus, J. Baum and D.H. Dean (1998). Revision of the nomenclature for the Bacillus thuringiensis pesticidal crystal proteins. Microbiol. Mol. Biol. Rev. 62: 807-813.
Dong, X., J. Song, J. Chen, D. Bi, W. Wang, Y. Ren, H. Wang, G. Wang, K.F.J. Tang, X. Wang, and J. Huang. (2019). Conjugative Transfer of the pVA1-Type Plasmid Carrying the Genes Results in the Formation of New AHPND-Causing. Front Cell Infect Microbiol 9: 195.
Durmaz, E., Y. Hu, R.V. Aroian, and T.R. Klaenhammer. (2015). Intracellular and Extracellular Expression of Bacillus thuringiensis Crystal Protein Cry5B in Lactococcus lactis for Use as an Anthelminthic. Appl. Environ. Microbiol. 82: 1286-1294.
Fabrick J., Oppert C., Lorenzen MD., Morris K., Oppert B. and Jurat-Fuentes JL. (2009). A novel Tenebrio molitor cadherin is a functional receptor for Bacillus thuringiensis Cry3Aa toxin. J Biol Chem. 284(27):18401-10.
Groulx, N., M. Juteau, and R. Blunck. (2010). Rapid topology probing using fluorescence spectroscopy in planar lipid bilayer: the pore-forming mechanism of the toxin Cry1Aa of Bacillus thuringiensis. J Gen Physiol 136: 497-513.
Guo, S., S. Ye, Y. Liu, L. Wei, J. Xue, H. Wu, F. Song, J. Zhang, X. Wu, D. Huang, and Z. Rao. (2009). Crystal structure of Bacillus thuringiensis Cry8Ea1: An insecticidal toxin toxic to underground pests, the larvae of Holotrichia parallela. J Struct Biol 168: 259-266.
Höfte, H. and H.R. Whiteley (1989). Insecticidal crystal proteins of Bacillus thuringiensis. Microbiol. Rev. 53: 242-255.
Hua, G., R. Zhang, M.A. Abdullah, and M.J. Adang. (2008). Anopheles gambiae cadherin AgCad1 binds the Cry4Ba toxin of Bacillus thuringiensis israelensis and a fragment of AgCad1 synergizes toxicity. Biochemistry 47: 5101-5110.
Jia, Y., C. Zhao, Q. Wang, C. Shu, X. Feng, F. Song, and J. Zhang. (2014). A genetically modified broad-spectrum strain of Bacillus thuringiensis toxic against Holotrichia parallela, Anomala corpulenta and Holotrichia oblita. World J Microbiol Biotechnol 30: 595-603.
Jiménez-Juárez, N., C. Muñoz-Garay, I. Gómez, G. Saab-Rincon, J.Y. Damian-Almazo, S.S. Gill, M. Soberón, and A. Bravo. (2007). Bacillus thuringiensis Cry1Ab mutants affecting oligomer formation are non-toxic to Manduca sexta larvae. J. Biol. Chem. 282: 21222-21229.
Knowles, B.H. and J.A.T. Dow (1993). The crystal d-endotoxins of Bacillus thuringiensis: models for their mechanism of action on the insect gut. BioEssays 15: 469-476.
Lemeshko, V.V., M. Arias, and S. Orduz. (2005). Mitochondria permeabilization by a novel polycation peptide BTM-P1. J. Biol. Chem. 280: 15579-15586.
Likitvivatanavong, S., G. Katzenmeier, and C. Angsuthanasombat. (2006). Asn183 in alpha5 is essential for oligomerisation and toxicity of the Bacillus thuringiensis Cry4Ba toxin. Arch Biochem Biophys 445: 46-55.
Lopez-Diaz JA., Canton PE., Gill SS., Soberon M. and Bravo A. (2013). Oligomerization is a key step in Cyt1Aa membrane insertion and toxicity but not necessary to synergize Cry11Aa toxicity in Aedes aegypti larvae. Environ Microbiol. 15(11):3030-9.
Obata, F., S. Tanaka, S. Kashio, H. Tsujimura, R. Sato, and M. Miura. (2015). Induction of rapid and selective cell necrosis in Drosophila using Bacillus thuringiensis Cry toxin and its silkworm receptor. BMC Biol 13: 48.
Pardo-López, L., I. Gómez, C. Muñoz-Garay, N. Jiménez-Juarez, M. Soberón, and A. Bravo. (2006). Structural and functional analysis of the pre-pore and membrane-inserted pore of Cry1Ab toxin. J Invertebr Pathol 92: 172-177.
Robinson, S.D., A. Mueller, D. Clayton, H. Starobova, B.R. Hamilton, R.J. Payne, I. Vetter, G.F. King, and E.A.B. Undheim. (2018). A comprehensive portrait of the venom of the giant red bull ant, , reveals a hyperdiverse hymenopteran toxin gene family. Sci Adv 4: eaau4640.
Schnepf, E., N. Crickmore, J. Van Rie, D. Lereclus, J. Baum, J. Feitelson, D.R. Zeigler and D.H. Dean (1998). Bacillus thuringiensis and its pesticidal crystal proteins. Microbiol. Mol. Biol. Rev. 62: 775-806.
Thamwiriyasati, N., C. Kanchanawarin, C. Imtong, C.J. Chen, H.C. Li, and C. Angsuthanasombat. (2022). Complete structure elucidation of a functional form of the Bacillus thuringiensis Cry4Ba δ-endotoxin: Insights into toxin-induced transmembrane pore architecture. Biochem. Biophys. Res. Commun. 620: 158-164.
Torres, J., X. Lin, and P. Boonserm. (2008). A trimeric building block model for Cry toxins in vitro ion channel formation. Biochim. Biophys. Acta. 1778(2): 392-397.
Xu, L., Z.Z. Pan, J. Zhang, L.Y. Niu, J. Li, Z. Chen, B. Liu, Y.J. Zhu, and Q.X. Chen. (2018). Exposure of helices α4 and α5 is required for insecticidal activity of Cry2Ab by promoting assembly of a prepore oligomeric structure. Cell Microbiol 20: e12827.
Yang, J., S. Chen, X. Xu, G. Lin, S. Lin, J. Bai, Q. Song, M. You, and M. Xie. (2022). Novel-miR-310 mediated response mechanism to Cry1Ac protoxin in Plutella xylostella (L.). Int J Biol Macromol 219: 587-596.